Ortholog: uncharacterized protein
KEGG ortholog K07028

Functional classification:
- KEGG Orthology (KO) > Not Included in Pathway or Brite > Poorly characterized > Function unknown

Genes in model organisms:
- Mycobacterium tuberculosis H37Rv: Rv2004c
- Pseudomonas aeruginosa PAO1: PA4701
- Synechocystis sp. PCC 6803: slr0207

Cross-references:
- COG: COG2187 COG0645
